Organism: Haemophilus influenzae (strain 86-028NP)

Sub-pathway: phosphatidylethanolamine from CDP-diacylglycerol
Step 2 of 2: Phosphatidylserine decarboxylase proenzyme, gene psd (NTHI0250), UniProt Q4QP27, EC 4.1.1.65
  a 1,2-diacyl-sn-glycero-3-phospho-L-serine + H(+) = a 1,2-diacyl-sn-glycero-3-phosphoethanolamine + CO2 [RHEA:20828]
  Cofactors: pyruvate
  Location: Cell membrane; Peripheral membrane protein
  Function: Catalyzes the formation of phosphatidylethanolamine (PtdEtn) from phosphatidylserine (PtdSer).
  Evidence for the pathway: by sequence model

Pathway: phosphatidylethanolamine biosynthesis (phospholipid metabolism) in Haemophilus influenzae (strain 86-028NP).
